Target: TF
Organism: Homo sapiens
Identifier: P02787
Protein name: Serotransferrin

Regulation collected from pathway and interaction resources:
1. TFRC (Transferrin receptor protein 1) inhibits TF [CellPhoneDB, DIP, HINT, HPMR, HPRD, IntAct, KEGG, Lit-BM-17, SPIKE, Wang; PMID 14691533, 16271884, 20404192, 21788477, 9546397, 11027676, 12210842, 14980223, 16354665, 29302006, 29950717, 6268632, 6270680, 17145710]
2. ARNT+HIF1A complex activates TF [SPIKE; PMID 14517667, 9242677]
3. HFE (Hereditary hemochromatosis protein) inhibits TF [InnateDB, Wang; PMID 19254567]
4. Signalling regulators without a cited paper, each activates TF: ARNT, EGF, HIF1A [Wang]
5. Signalling regulators without a cited paper, each acts on TF: ATM [SPIKE]
6. Signalling regulators without a cited paper, each inhibits TF: SERPINA1 [Wang]
7. FOSB+JUN complex induces transcription of TF [ExTRI, GEREDB, NTNU.Curated; PMID 10319327, 11057875, 14603525, 15636197, 20133705, 20671239, 2719931, 8835393, 9081693, 9585253]
8. FOSB+JUNB complex induces transcription of TF [ExTRI, GEREDB, NTNU.Curated; PMID 10319327, 11057875, 14603525, 15636197, 20133705, 20671239, 2719931, 8835393, 9081693, 9585253]
9. FOSB+JUND complex induces transcription of TF [ExTRI, GEREDB, NTNU.Curated; PMID 10319327, 11057875, 14603525, 15636197, 20133705, 20671239, 2719931, 8835393, 9081693, 9585253]
10. FOSL1+JUN complex induces transcription of TF [ExTRI, GEREDB, NTNU.Curated; PMID 10319327, 11057875, 14603525, 15636197, 20133705, 20671239, 2719931, 8835393, 9081693, 9585253]
11. FOSL1+JUNB complex induces transcription of TF [ExTRI, GEREDB, NTNU.Curated; PMID 10319327, 11057875, 14603525, 15636197, 20133705, 20671239, 2719931, 8835393, 9081693, 9585253]
12. FOSL1+JUND complex induces transcription of TF [ExTRI, GEREDB, NTNU.Curated; PMID 10319327, 11057875, 14603525, 15636197, 20133705, 20671239, 2719931, 8835393, 9081693, 9585253]
13. FOSL2+JUN complex induces transcription of TF [ExTRI, GEREDB, NTNU.Curated; PMID 10319327, 11057875, 14603525, 15636197, 20133705, 20671239, 2719931, 8835393, 9081693, 9585253]
14. FOSL2+JUNB complex induces transcription of TF [ExTRI, GEREDB, NTNU.Curated; PMID 10319327, 11057875, 14603525, 15636197, 20133705, 20671239, 2719931, 8835393, 9081693, 9585253]
15. FOSL2+JUND complex induces transcription of TF [ExTRI, GEREDB, NTNU.Curated; PMID 10319327, 11057875, 14603525, 15636197, 20133705, 20671239, 2719931, 8835393, 9081693, 9585253]
16. FOS+JUN complex induces transcription of TF [ExTRI, GEREDB, NTNU.Curated; PMID 10319327, 11057875, 14603525, 15636197, 20133705, 20671239, 2719931, 8835393, 9081693, 9585253]
17. FOS+JUNB complex induces transcription of TF [ExTRI, GEREDB, NTNU.Curated; PMID 10319327, 11057875, 14603525, 15636197, 20133705, 20671239, 2719931, 8835393, 9081693, 9585253]
18. FOS+JUND complex induces transcription of TF [ExTRI, GEREDB, NTNU.Curated; PMID 10319327, 11057875, 14603525, 15636197, 20133705, 20671239, 2719931, 8835393, 9081693, 9585253]
19. JUN complex induces transcription of TF [ExTRI, GEREDB, NTNU.Curated; PMID 10319327, 11057875, 14603525, 15636197, 20133705, 20671239, 2719931, 8835393, 9081693, 9585253]
20. JUNB complex induces transcription of TF [ExTRI, GEREDB, NTNU.Curated; PMID 10319327, 11057875, 14603525, 15636197, 20133705, 20671239, 2719931, 8835393, 9081693, 9585253]
21. JUNB+JUND complex induces transcription of TF [ExTRI, GEREDB, NTNU.Curated; PMID 10319327, 11057875, 14603525, 15636197, 20133705, 20671239, 2719931, 8835393, 9081693, 9585253]
22. JUND complex induces transcription of TF [ExTRI, GEREDB, NTNU.Curated; PMID 10319327, 11057875, 14603525, 15636197, 20133705, 20671239, 2719931, 8835393, 9081693, 9585253]
23. JUN+JUNB complex induces transcription of TF [ExTRI, GEREDB, NTNU.Curated; PMID 10319327, 11057875, 14603525, 15636197, 20133705, 20671239, 2719931, 8835393, 9081693, 9585253]
24. JUN+JUND complex induces transcription of TF [ExTRI, GEREDB, NTNU.Curated; PMID 10319327, 11057875, 14603525, 15636197, 20133705, 20671239, 2719931, 8835393, 9081693, 9585253]
25. HIF1A (Hypoxia-inducible factor 1-alpha) induces transcription of TF [DoRothEA-A, ExTRI, GEREDB, HTRIdb, KEGG, NTNU.Curated, PAZAR, RegNetwork, TFe, TRED, DoRothEA confidence A; PMID 12393745, 19828020, 9242677]
26. CREB1 (Cyclic AMP-responsive element-binding protein 1) induces transcription of TF [ExTRI, NTNU.Curated, RegNetwork, TRED, DoRothEA confidence D; PMID 11466227, 8592521]
27. FOS (Protein c-Fos) induces transcription of TF [ExTRI, GEREDB, NTNU.Curated; PMID 10319327, 8835393]
28. HNF4A (Hepatocyte nuclear factor 4-alpha) induces transcription of TF [ENCODE-proximal, ExTRI, GEREDB, NTNU.Curated, PAZAR, DoRothEA confidence D; PMID 8550563, 9053305]
29. NFKB1 (Nuclear factor NF-kappa-B p105 subunit) induces transcription of TF [KEGG, TRRUST, DoRothEA confidence D; PMID 12744731, 22119392]
30. RELA (Transcription factor p65) induces transcription of TF [TRRUST, DoRothEA confidence D; PMID 12744731, 22119392]
31. ARNT (Aryl hydrocarbon receptor nuclear translocator) regulates transcription of TF [PAZAR; PMID 9242677]
32. CEBPA (CCAAT/enhancer-binding protein alpha) induces transcription of TF [ARACNe-GTEx, ExTRI, NTNU.Curated, PAZAR, RegNetwork, TRED, DoRothEA confidence A; PMID 12939601]
33. CEBPD (CCAAT/enhancer-binding protein delta) induces transcription of TF [ExTRI, GEREDB, ReMap, RegNetwork, TRED, DoRothEA confidence B; PMID 8226864]
34. DDIT3 (DNA damage-inducible transcript 3 protein) induces transcription of TF [ExTRI, GEREDB, TRRUST, DoRothEA confidence D; PMID 12939601]
35. DDIT3 (DDIT3 upstream open reading frame protein) induces transcription of TF [ExTRI, GEREDB, TRRUST, DoRothEA confidence D; PMID 12939601]
36. EGR1 (Early growth response protein 1) induces transcription of TF [GOA; PMID 20018936]
37. ESR1 (Estrogen receptor) induces transcription of TF [HTRI, HTRIdb, DoRothEA confidence D; PMID 12459033]
38. FOXM1 (Forkhead box protein M1) induces transcription of TF [ExTRI, NTNU.Curated; PMID 10919260]
39. ID1 (DNA-binding protein inhibitor ID-1) represses transcription of TF [ExTRI, NTNU.Curated; PMID 11316735]
40. ID2 (DNA-binding protein inhibitor ID-2) induces transcription of TF [ExTRI, NTNU.Curated; PMID 11316735]
41. SP1 (Transcription factor Sp1) induces transcription of TF [TRRUST, DoRothEA confidence D; PMID 8548503]
42. TFCP2 (Alpha-globin transcription factor CP2) induces transcription of TF [DoRothEA-A, ExTRI, HTRI, HTRIdb, NTNU.Curated, SIGNOR, TRRUST, DoRothEA confidence A; PMID 20796026]
43. YY1 (Transcriptional repressor protein YY1) induces transcription of TF [TRRUST, DoRothEA confidence D; PMID 8548503]
44. Transcription factors without a cited paper, each regulates transcription of TF: NR2F2 [TFe, DoRothEA confidence A]
45. hsa-miR-19a targets the mRNA of TF [miRTarBase; PMID 23666757]
46. hsa-miR-92a-3p targets the mRNA of TF [miRTarBase; PMID 32901851]
47. Small molecules without a cited paper, each acts on TF: 42611257 [CancerDrugsDB]
48. Binding partners, no direction known: GAST [IntAct, Lit-BM-17, SPIKE; PMID 19664057]; IGFBP6 [HPRD, SPIKE; PMID 11297622, 16713569]; JUN [KEGG]; LGALS3 [HINT, InnateDB; PMID 18263896, 33961781]; SH3BP2 [HPRD, SPIKE; PMID 16169070]; TUBB3 [HPRD, SPIKE; PMID 16169070, 17145710]

Intercellular roles and location: adhesion, cell adhesion, extracellular, intracellular, ligand, plasma membrane, receptor, secreted